Relations of Homo sapiens SERPINA6 in Comparative Toxicogenomics Database, through Pathway Commons
This database curates links between chemicals and genes. Its gene-to-gene pairs are inferred by rule, often only because both genes are linked to the same chemical, so the cited papers may not show a direct effect.

SERPINA6 has its expression controlled by ESR1 [PMID 16551731]; INS [PMID 28628672]; NR3C1 [PMID 22932886].
SERPINA6 has its state changed by ATOX1 [PMID 23896426, 32278528]; ATP7A [PMID 11350187, 14985339, 15467011, 15923132, 21336677, 23345593 and 5 more]; ATP7B [PMID 16549536, 23896426, 24368744, 24522273, 32278528]; CA1 [PMID 23720494, 23896426]; CLDN3 [PMID 23053666, 23896426]; CLDN4 [PMID 23053666, 23896426]; EGF [PMID 1502195, 23896426]; HSPA1B [PMID 16513158, 23896426]; IFNA1 [PMID 16005709, 23896426]; IFNA13 [PMID 16005709, 23896426]; IFNG [PMID 19306086, 23896426]; IL1A [PMID 1502195, 9278552, 23896426]; IL1B [PMID 1502195, 23896426]; IL6 [PMID 16513158, 20471814, 21333594, 23896426]; LEP [PMID 10965932, 23896426]; MCOLN1 [PMID 20864526, 23896426]; MIR182 [PMID 22045813, 23896426]; MIR183 [PMID 22045813, 23896426]; MIR96 [PMID 22045813, 23896426]; MTHFR [PMID 23896426, 24583748]; NBDY [PMID 23720494, 23896426]; NGB [PMID 19154338, 23896426]; PPCDC [PMID 23720494, 23896426]; PSEN1 [PMID 21239495, 23896426]; SCO1 [PMID 21563821, 23896426].
SERPINA6 has its state changed by SCO2 [PMID 21563821, 23345593, 23896426]; SELENBP1 [PMID 23720494, 23896426]; SLC11A2 [PMID 19306086, 23896426]; SLC30A1 [PMID 18615482, 23896426]; SLC30A2 [PMID 17065149, 17126599, 17349999, 19494234, 19496757, 23896426]; SLC30A3 [PMID 17349999, 23896426]; SLC30A5 [PMID 17234632, 23896426]; SLC30A8 [PMID 16984975, 23896426]; SLC31A1 [PMID 23896426, 25594011, 32278528]; SLC31A2 [PMID 23896426, 24522273]; SLC39A1 [PMID 11301334, 12888280, 14525987, 15322118, 17126599, 23896426 and 1 more]; SLC39A4 [PMID 12801924, 14709598, 15322118, 17126599, 17202136, 23896426]; SLC39A6 [PMID 12839489, 17126599, 18272141, 23896426]; SLC39A8 [PMID 18390834, 23896426]; SLC8A1 [PMID 10329968, 23896426]; SMIM1 [PMID 23720494, 23896426]; TNF [PMID 7532385, 16513158, 19306086, 23896426]; TRPM7 [PMID 23896426, 30770447]; TRPV5 [PMID 23896426, 23968883]; TRPV6 [PMID 21146870, 23896426].
SERPINA6 is affected by 17alpha-ethynylestradiol [PMID 11245553, 16982228]; 17beta-estradiol [PMID 16551731]; 2,3-dimethoxynaphthalene-1,4-dione [PMID 17547211]; 3-isobutyl-1-methyl-7H-xanthine [PMID 28628672]; Arsenic Trioxide [PMID 20458559]; Copper; Mitotane [PMID 16551731]; N-nitrosodimethylamine [PMID 17547211]; Resveratrol [PMID 23557933]; S-(1,2-dichlorovinyl)-L-cysteine [PMID 35811015]; Zinc deficiency; aflatoxin B1 [PMID 19770486, 20106945, 21641981, 22100608, 23630614, 27153756 and 1 more]; aristolochic acid A [PMID 33212167]; benzo[a]pyrene [PMID 20106945, 26238291, 27901495, 32234424]; bisphenol A [PMID 30903817, 31601247]; bisphenol F [PMID 28628672]; cadmium atom [PMID 17547211]; cadmium dichloride [PMID 17547211]; caffeine [PMID 11793227]; copper(II) sulfate [PMID 19549813]; cyclosporin A [PMID 20106945, 21632981, 25562108, 27989131]; dexamethasone [PMID 22932886, 28628672, 37467946]; drospirenone [PMID 11245553]; indometacin [PMID 28628672]; lead(0) [PMID 31636367].
SERPINA6 is affected by lipopolysaccharide [PMID 35811015]; nickel atom; norgestimate [PMID 16982228]; paracetamol [PMID 11264010, 11793227, 17202762, 29067470, 29246445]; perfluorooctane-1-sulfonic acid [PMID 32588087]; quercetin [PMID 21632981]; silicon dioxide [PMID 25895662]; sodium arsenite [PMID 29301061]; thioacetamide [PMID 11793227, 34492290]; withaferin A [PMID 37467946].
SERPINA6 is in a complex with NR3C1.